Recombination-independent interstrand crosslink repair pathway in vertebrates
DNA crosslinking damage and cancer - a tale of friend and foe. Yaling Huang, et al. Transl Cancer Res. ;2(3):144-154. PMC3755464, F3

Recombination-independent interstrand crosslink repair pathway in vertebrates. This pathway includes initiation, unhooking, translesion synthesis, nucleotide excision, and gap filling. Note, this model is adapted from the one proposed by Zheng H. et al. in 2003 ()

Candidate Homo sapiens genes, from OCR of the figure and alias matching: XPC, FAAP20, REV1
Candidate Mus musculus genes, from OCR of the figure and alias matching: Xpc, Faap20, Slx4, Fanci, Rev1
